Organism: Levilactobacillus brevis (strain ATCC 367 / BCRC 12310 / CIP 105137 / JCM 1170 / LMG 11437 / NCIMB 947 / NCTC 947) (Lactobacillus brevis)

Sub-pathway: isopentenyl diphosphate from 1-deoxy-D-xylulose 5-phosphate
Step 3 of 6: 4-diphosphocytidyl-2-C-methyl-D-erythritol kinase, gene ispE (LVIS_0460), UniProt Q03T54, EC 2.7.1.148
  4-CDP-2-C-methyl-D-erythritol + ATP = 4-CDP-2-C-methyl-D-erythritol 2-phosphate + ADP + H(+) [RHEA:18437]
  Evidence for the pathway: by sequence model

Pathway: isopentenyl diphosphate biosynthesis via DXP pathway (isoprenoid biosynthesis) in Levilactobacillus brevis (strain ATCC 367 / BCRC 12310 / CIP 105137 / JCM 1170 / LMG 11437 / NCIMB 947 / NCTC 947) (Lactobacillus brevis).
